NEIL3: pathway-derived functional interactions
Reactome functional interaction network. Organism: Homo sapiens.

- NEIL3 is functionally linked, without direction, to [same complex, shared input] ACD, H3-4, H4C1, POT1, TERF1, TERF2, TERF2IP, TINF2.